Protein lipoylation via endogenous pathway in Aliivibrio fischeri (strain MJ11) (Vibrio fischeri)

Class: Protein modification

Sub-pathway: protein N(6)-(lipoyl)lysine from octanoyl-[acyl-carrier-protein]
Step 2 of 2: Lipoyl synthase, gene lipA (VFMJ11_0761), UniProt B5FBJ6, EC 2.8.1.8
  [[Fe-S] cluster scaffold protein carrying a second [4Fe-4S](2+) cluster] + N(6)-octanoyl-L-lysyl-[protein] + 2 oxidized [2Fe-2S]-[ferredoxin] + 2 S-adenosyl-L-methionine + 4 H(+) = [[Fe-S] cluster scaffold protein] + N(6)-[(R)-dihydrolipoyl]-L-lysyl-[protein] + 4 Fe(3+) + 2 hydrogen sulfide + 2 5'-deoxyadenosine + 2 L-methionine + 2 reduced [2Fe-2S]-[ferredoxin] [RHEA:16585]
  Cofactors: [4Fe-4S] cluster
  Location: Cytoplasm
  Evidence for the pathway: by sequence model
